S-adenosyl-L-methionine:7'-O-demethylcephaeline 7'-O-methyltransferase
KEGG reaction R11685

[Equation]
7'-O-Demethylcephaeline + S-Adenosyl-L-methionine <=> Cephaeline + S-Adenosyl-L-homocysteine

[Compounds]
- S-Adenosyl-L-methionine (C00019, C15H22N6O5S)
- S-Adenosyl-L-homocysteine (C00021, C14H20N6O5S)
- Cephaeline (C09390, C28H38N2O4)
- 7'-O-Demethylcephaeline (C21584, C27H36N2O4)

[Substrate-product pairs]
- Cephaeline / 7'-O-Demethylcephaeline (RC00392)

[Pathways]
- Isoquinoline alkaloid biosynthesis (map00950)
- Biosynthesis of secondary metabolites (map01110)

[Enzymes]
- 7'-O-demethylcephaeline methyltransferase (EC 2.1.1.395)
- (EC 2.1.1.-)

[Orthologs]
- 7'-O-demethylcephaeline/cephaeline O-methyltransferase (OMT, K22091)
